4-styrylpyrimidin-2-ylamine
Homo sapiens, Comparative Toxicogenomics Database, MeSH C553344

4-styrylpyrimidin-2-ylamine binds to:
- GRM4 (PMID 20638279)
